3-[(2R)-3,5-dioxo-4-[(2E.4S,6S,8E,10E,12E)-4,6,12-trimethyltetradeca-2,8,10,12-tetraenoyl]pyrrolidin-2-yl]-2-hydroxy-2-methylpropanoate (cpd35608) in ModelSEED biochemistry

formula C25H33NO6, charge -2, mass 444.547; SMILES C/C=C(C)/C=C/C=C/C[C@H](C)C[C@H](C)/C=C/C(=O)[C-]1C(=O)N[C@H](CC(C)(O)C(=O)[O-])C1=O; InChIKey XWIZBMORQRLANJ-AJCFODDPSA-M

Synonyms: 3-[(2R)-3,5-dioxo-4-[(2E.4S,6S,8E,10E,12E)-4,6,12-trimethyltetradeca-2,8,10,12-tetraenoyl]pyrrolidin-2-yl]-2-hydroxy-2-methylpropanoic acid

MetaCyc CPD-18283

Formed in:
- ATP + (2S,4S)-4-amino-2-hydroxy-2-methylpentanedioic acid + CPD-18282 <=> PPi + AMP + H+ + ACP + 3-[(2R)-3,5-dioxo-4-[(2E.4S,6S,8E,10E,12E)-4,6,12-trimethyltetradeca-2,8,10,12-tetraenoyl]pyrrolidin-2-yl]-2-hydroxy-2-methylpropanoate (rxn45722)
Consumed in:
- 3-[(2R)-3,5-dioxo-4-[(2E.4S,6S,8E,10E,12E)-4,6,12-trimethyltetradeca-2,8,10,12-tetraenoyl]pyrrolidin-2-yl]-2-hydroxy-2-methylpropanoate <=> sch210972 (rxn42046)
- 3-[(2R)-3,5-dioxo-4-[(2E.4S,6S,8E,10E,12E)-4,6,12-trimethyltetradeca-2,8,10,12-tetraenoyl]pyrrolidin-2-yl]-2-hydroxy-2-methylpropanoate <=> sch210971 (rxn43867)